Glutathione metabolism in Saccharomyces cerevisiae S288C
Subsystem of OptFlux repository model iIN800, a genome-scale metabolic model of Saccharomyces cerevisiae S288C. It holds 7 reactions and 7 genes.

1. Glutamate--cysteine ligase (GSH1), EC 6.3.2.2
   L-cysteine_C3H7NO2S + ATP_C10H16N5O13P3 + L-glutamate_C5H9NO4 -> gamma-L-glutamyl-L-cysteine_C8H14N2O5S + ADP_C10H15N5O10P2 + phosphate_H3O4P  (cytosol)
   Genes: GSH1

2. Glutathione synthetase (GSH2), EC 6.3.2.3
   glycine_C2H5NO2 + gamma-L-glutamyl-L-cysteine_C8H14N2O5S + ATP_C10H16N5O13P3 -> glutathione_C10H17N3O6S + ADP_C10H15N5O10P2 + phosphate_H3O4P  (cytosol)
   Genes: GSH2

3. Gamma-glutamyltransferase (ECM38), EC 2.3.2.2
   glutathione_C10H17N3O6S + L-alanine_C3H7NO2 -> R-S-alanylglycine_C5H9N2O3SR + L-cysteinylglycine_C5H10N2O3S  (cytosol)
   Genes: ECM38

4. Peroxiredoxin HYR1 (HYR1), EC 1.11.1.15
   hydrogen peroxide_H2O2 + 2 glutathione_C10H17N3O6S <-> oxidized glutathione_C20H32N6O12S2  (cytosol)
   Genes: HYR1

5. Glutathione reductase (GLR1), EC 1.8.1.7
   oxidized glutathione_C20H32N6O12S2 + NADPH_C21H30N7O17P3 -> 2 glutathione_C10H17N3O6S + NADP(+)_C21H28N7O17P3  (cytosol)
   Genes: GLR1

6. Glutathione peroxidase 1 (GPX1), EC 1.11.1.9
   hydrogen peroxide_H2O2 + 2 glutathione_C10H17N3O6S <-> oxidized glutathione_C20H32N6O12S2  (cytosol)
   Genes: GPX1

7. Glutathione peroxidase 2 (GPX2), EC 1.11.1.9
   hydrogen peroxide_H2O2 + 2 glutathione_C10H17N3O6S <-> oxidized glutathione_C20H32N6O12S2  (cytosol)
   Genes: GPX2